# tripartite motif-containing protein 43/48/49/64/77
KEGG ortholog K12019
Symbol: TRIM43S

Functional classification
  KEGG Orthology (KO) > Brite Hierarchies > Protein families: genetic information processing > Ubiquitin system
  Ubiquitin system > Ubiquitin ligases (E3) > Single Ring-finger type E3 > TRIM/RBCC proteins

Genes in model organisms
  Homo sapiens (human): TRIM64, TRIM43, TRIM49B, TRIM77, TRIM49D1, TRIM49, TRIM64B, TRIM49C, TRIM64C, TRIM43B, TRIM49D2, TRIM48, TRIM51
  Mus musculus (house mouse): Trim43a, Trim43c, Trim43b
  Rattus norvegicus (rat): Trim43a

References
  Meroni G and Diez-Roux G. TRIM/RBCC, a novel class of 'single protein RING finger' E3 ubiquitin ligases. Bioessays 27:1147-57 (2005) doi:10.1002/bies.20304
  Full F et al. Centrosomal protein TRIM43 restricts herpesvirus infection by regulating nuclear lamina integrity. Nat Microbiol 4:164-176 (2019) doi:10.1038/s41564-018-0285-5
